Pathway: GMP biosynthesis
Organism: Escherichia coli O17:K52:H18 (strain UMN026 / ExPEC)

Class: Purine metabolism

Sub-pathway: GMP from XMP (L-Gln route)
Step 1 of 1: GMP synthase [glutamine-hydrolyzing], gene guaA (ECUMN_2823), UniProt B7N691, EC 6.3.5.2
  XMP + L-glutamine + ATP + H2O = GMP + L-glutamate + AMP + diphosphate + 2 H(+) [RHEA:11680]
  Evidence for the pathway: by sequence model
